Type: synthetic organic

Targets:
1. neurotrophic receptor tyrosine kinase 1 [NTRK1] (inhibitor, inhibition; pIC50 9.3; human)
2. neurotrophic receptor tyrosine kinase 2 [NTRK2] (inhibitor, inhibition; pIC50 8.5; human)
3. neurotrophic receptor tyrosine kinase 3 [NTRK3] (inhibitor, inhibition; pIC50 8.6; human)

Ligand: selitrectinib